Candidate Homo sapiens genes, from OCR of the figure and alias matching: STAT3, CD36, FASN, ARG1, FOXP3, MSR1, TGFBR1, CXCR2, MTOR, PPARA

Caption: Lipid metabolism in pro-tumor immune responses. a FAs taken in via CD36 or FATPs mediate the immunosuppressive response via eliciting Teffs exhaustion or stimulating PPAR-β and FAO in Tregs. FoxP3 also works as a critical immunosuppressive mediator by regulating FAs metabolism in Tregs. Cholesterol induces the expression of PD-1 and 2B-4 and subsequent exhaustion of Teffs to promote tumor growth. Leptin in the TME suppresses Teffs through the PD-1-STAT3-CPT1B pathway to enhance FAO and eliminate cytotoxicity. b FAs taken in via transporter proteins or de novo synthesis in macrophages can stimulate CPT1B and FAO, thus enhancing the secretion of immunosuppressive cytokines like ARG-1 and IL-10 or suppressing inflammatory cytokines like TNF-α, IL-6, and IL-1β. M-CSF from the TME enhances FASN expression. Macrophages with high expression of ABCG1 transport cholesterol outside and promote IL-4 expression and tumor progression. c MSR1 and TGFBR1 facilitate FAs transportation and LD formation in DCs, which influence antigen processing, TLR stimulation, and proliferation of DCs. d PUSFAs taken in by CD36 on MDSCs activate STAT3/5 and stimulate ROS production. M-CSF promotes FASN and FA production in MDSCs, which subsequently enhance immunosuppressive cytokine production, like IL-10, ARG-1, and iNOS. e FAs suppress the cytotoxicity of NK cells through the mTOR-PPAR signaling pathway. f LDs are enriched in tumor-infiltrating neutrophils due to elevated exogenous intake of FAs and downregulation of lipolysis enzyme ATGL caused by PGE2. LDs of neutrophils are then transported to tumor cells to facilitate their proliferation and progression. Oxysterol promotes the migration of neutrophils via binding to CXCR2
Paper: Contradictory roles of lipid metabolism in immune response within the tumor microenvironment. Weina Yu, et al. J Hematol Oncol. 2021;14:187. PMC8572421, F3
Pathway figure: Contradictory roles of lipid metabolism in immune response within the tumor microenvironment
